5-Hydroxyindoleacetate (cpd03346) in ModelSEED biochemistry

formula C10H8NO3, charge -1, mass 190.0; SMILES O=C([O-])Cc1c[nH]c2ccc(O)cc12; InChIKey DUUGKQCEGZLZNO-UHFFFAOYSA-M

Synonyms: (5-hydroxy-1H-indol-3-yl)acetate; (5-hydroxyindol-3-yl)acetate; (5-hydroxyindol-3-yl)acetate(1-); 1H-Indole-3-acetic acid, 5-hydroxy-; 5-hydroxy-3-indole acetic acid anion; 5-hydroxyindole acetate; 5-hydroxyindoleacetate(1-); 5-hydroxyindoleacetic acid

KEGG C05635; MetaCyc 5-HYDROXYINDOLE_ACETATE; ChEBI 62622; BiGG 5hoxindoa

Formed in:
- H2O + NAD + 5-Hydroxyindoleacetaldehyde => NADH + 2 H+ + 5-Hydroxyindoleacetate (rxn03354, EC 1.2.1.3)
- H2O + 5-Hydroxyindoleacetaldehyde => 3 H+ + 5-Hydroxyindoleacetate (rxn03355, EC 1.2.3.1)
- H2O + O2 + 5-Hydroxyindoleacetaldehyde => H2O2 + H+ + 5-Hydroxyindoleacetate (rxn11631, EC 1.2.3.1)
Consumed in:
- S-Adenosyl-L-methionine + 5-Hydroxyindoleacetate <=> S-Adenosyl-homocysteine + H+ + 5-Methoxyindoleacetate (rxn03356, EC 2.1.1.4)
- 5-Hydroxyindoleacetate => 5-Hydroxyindoleacetylglycine (rxn03357, EC 6.3.2.-)
- 7 H+ + 6 5-Hydroxyindoleacetate <=> 5 5-Hydroxyindoleacetylglycine (rxn31457)